Therapeutic Targeting of Long Non-Coding RNAs in Cancer
Therapeutic Targeting of Long Non-Coding RNAs in Cancer. Gayatri Arun, et al. Trends Mol Med. ;24(3):257-277. PMC5840027, F2

Therapeutic targeting of human lncRNAsThe schematic summarizes different approaches to target lncRNAs in the nucleus and cytoplasm.a) Transcriptional inhibition can be attained through classical CRISPR/Cas9 to delete regions of interest in lncRNA loci. Alternatively, dead-Cas9 fused to a repressor complex can inhibit transcription of lncRNA genes.b) Transcriptional upregulation of tumor suppressors can be attained through knockdown of the corresponding Natural Antisense Transcripts (NATs). NATs can be targeted post-transcriptionally using ASOs.c) ASOs can also be used to post-transcriptionally knockdown lncRNAs that are overexpressed in cancers.d) Post-transcriptional silencing can also be achieved by siRNAs targeting lncRNAs. SiRNAs stimulate Dicer activity in the cytoplasm and recruit RISC complex (RNA Induced Silencing Complex) to post-transcriptionaly degrade target RNAse) Steric inhibition of lncRNA-protein interactions can be achieved using small molecules, morpholinos, or uniformly-modified ASOs that cannot stimulate an RNA degradation pathway.
